NPHP3-AS1 (Homo sapiens): relations recorded in Comparative Toxicogenomics Database

NPHP3-AS1 is affected by aflatoxin B1 [PMID 30157460]; bisphenol A [PMID 31601247]; fulvestrant [PMID 31601247]; nitrogen dioxide [PMID 28843141]; valproic acid [PMID 29154799].